paracetamol
Type: chemical
Organism: Homo sapiens
Identifier: CHEBI:46195

Targets:
- paracetamol (chemical) down-regulates the activity of PTGS2 by chemical inhibition. PMID 17884974